Probable mannosyltransferase YUR1 (YUR1, YJL139C, UniProt P26725)

Organism: Saccharomyces cerevisiae S288C
EC: 2.4.1.-
Location: Golgi apparatus membrane; Single-pass type II membrane protein
General function: Involved in mannosyltransferase activity
Specific function: Possible glycosyltransferase involved in N-linked glycosylation

Reactions:
Beta-1,4-D-Mannosylchitobiosyldiphosphodolichol + Guanosine diphosphate mannose => alpha-D-mannosyl-beta-D-mannosyldiacetylchitobiosyldiphosphodolichol + hydron + Guanosine diphosphate

Pathways:
N-Glycan biosynthesis (PW002501); N-Glycan biosynthesis (ec00510)

Metabolites:
Guanosine diphosphate mannose; Guanosine diphosphate; alpha-D-mannosyl-beta-D-mannosyldiacetylchitobiosyldiphosphodolichol; hydron; beta-D-mannosyldiacetylchitobiosyldiphosphodolichol

Gene Ontology:
Component: cell part; membrane
Function: alpha-1,2-mannosyltransferase activity; glycolipid 2-alpha-mannosyltransferase activity; catalytic activity; transferase activity; transferase activity, transferring glycosyl groups; transferase activity, transferring hexosyl groups; mannosyltransferase activity
Process: macromolecule modification; protein modification process; protein amino acid glycosylation; metabolic process; macromolecule metabolic process

References:
PMID 2041753, PMID 8813765, PMID 8641269, PMID 14562106